Pathway figure: Notch pathway is regulated by short-range cell–cell signaling
Paper: Notch Signaling as a Regulator of the Tumor Immune Response: To Target or Not To Target?. Mahnaz Janghorban, et al. Front Immunol. 2018;9:1649. PMC6055003, F1
Text mining of the figure suggests these Homo sapiens genes: NOTCH1, NOTCH2, DLL1, NOTCH3, DLL3, NOTCH4, DLL4, RBPJ, HEY, HIF1A

Caption: The Notch pathway is regulated by short-range cell–cell signaling. Notch is activated by interaction of one of the Notch receptors with its ligands and induces a sequence of proteolytic event leading to production of the Notch intracellular domain (NICD). NICD translocates to the nucleus, binds to the RBPJ complex, and recruits other transcriptional co-activators to initiate the transcription of target genes. Notch also regulates other target genes controlled by the TGF-β, NFκB, mTORC2, and HIF1α pathways.
